Regulator: CTNND1 (catenin delta 1)
Species: Homo sapiens
Database: CollecTRI2
Regulator class: candidate transcription cofactor
Content: signed links from curated resources and from text mining of abstracts (ExTRI2); counts in brackets are statements of an increase or a decrease

Activated targets (28):
- OCLN (occludin): ExTRI2 (2 up, 1 down); PMID 25986488, 21767321
- CDH5 (cadherin 5): ExTRI2 (10 up, 0 down); PMID 16120645, 20110533, 20382170, 27852896, 14672921, 14610056, 20971762, 12426320 and 2 more
- PLCG1 (phospholipase C gamma 1): ExTRI2 (3 up, 1 down); PMID 32356317, 17242406
- CCND1 (cyclin D1): ExTRI2 (8 up, 3 down); PMID 28218467, 16534869, 24979278, 29990836, 22276175, 15111320, 31913290
- ERAL1 (Era like 12S mitochondrial rRNA chaperone 1): ExTRI2; PMID 15919818
- MYOG (myogenin): ExTRI2; PMID 30120297
- ACTA2 (actin alpha 2, smooth muscle): ExTRI2; PMID 31125560
- CDC42 (cell division cycle 42): ExTRI2 (5 up, 3 down); PMID 21108887, 23562274, 20595387, 27769530, 19154401, 20719129, 11171375, 19150613 and 3 more
- WNT11 (Wnt family member 11): ExTRI2 (3 up, 0 down); PMID 25713299, 29990836
- CTNNB1 (catenin beta 1): ExTRI2 (13 up, 0 down); PMID 28218467, 24498333, 20719148, 32741376, 19154401, 27452175, 19150613, 29990836 and 6 more
- MAPK1 (mitogen-activated protein kinase 1): ExTRI2 (2 up, 0 down); PMID 34412070
- ZEB1 (zinc finger E-box binding homeobox 1): ExTRI2; PMID 29337056
- AKT1 (AKT serine/threonine kinase 1): ExTRI2 (3 up, 1 down); PMID 16754687, 27769530, 15489912, 11171375, 12672818, 11544030, 23481397, 22648953
- GCLC (glutamate-cysteine ligase catalytic subunit): ExTRI2; PMID 24024152
- CTTN (cortactin): ExTRI2; PMID 32741376
- PPARD (peroxisome proliferator activated receptor delta): ExTRI2; PMID 21704622
- TWIST1 (twist family bHLH transcription factor 1): ExTRI2; PMID 29337056
- RAC1 (Rac family small GTPase 1): ExTRI2 (7 up, 4 down); PMID 26324182, 19015320, 16982802, 29078376, 23562274, 20595387, 19154401, 20719129 and 5 more
- CCNE1 (cyclin E1): ExTRI2; PMID 21704622
- MMP7 (matrix metallopeptidase 7): ExTRI2, NTNU Curated (7 up, 3 down); PMID 15817151, 18653469, 29990836, 31913290
- CDH2 (cadherin 2): ExTRI2 (8 up, 3 down); PMID 20110533, 32741376, 18979298, 24505377, 20181825, 22736606, 15741167, 22246030 and 4 more
- FN1 (fibronectin 1): ExTRI2; PMID 31125560
- CDH1 (cadherin 1): ExTRI2 (29 up, 9 down); PMID 35934314, 29207493, 27220534, 22615871, 20719148, 32741376, 24505377, 27556156 and 38 more
- TGFB1 (transforming growth factor beta 1): ExTRI2; PMID 31125560
- FER (FER tyrosine kinase): ExTRI2; PMID 9742093
- CFL1 (cofilin 1): ExTRI2; PMID 26822694
- SNAI2 (snail family transcriptional repressor 2): ExTRI2; PMID 29337056
- SHROOM3 (shroom family member 3): ExTRI2; PMID 32741376

Repressed targets (32):
- RHOA (ras homolog family member A): ExTRI2 (8 up, 17 down); PMID 10980705, 21108887, 27769530, 19015320, 19154401, 16322241, 10931868, 28004812 and 24 more
- CXCL12 (C-X-C motif chemokine ligand 12): ExTRI2; PMID 34830862
- NLRP3 (NLR family pyrin domain containing 3): ExTRI2 (0 up, 3 down); PMID 31507096, 36880663
- ICAM1 (intercellular adhesion molecule 1): ExTRI2 (0 up, 4 down); PMID 21278343, 21554891, 31352174
- VCAM1 (vascular cell adhesion molecule 1): ExTRI2 (0 up, 2 down); PMID 31352174, 21554891
- CXCL8 (C-X-C motif chemokine ligand 8): ExTRI2 (1 up, 7 down); PMID 20172018, 24995336, 25693631, 31352174
- SNAI1 (snail family transcriptional repressor 1): ExTRI2 (1 up, 3 down); PMID 24505377, 29337056
- CXCR4 (C-X-C motif chemokine receptor 4): ExTRI2 (1 up, 1 down); PMID 34830862
- CASP1 (caspase 1): ExTRI2; PMID 36880663
- LTF (lactotransferrin): ExTRI2; PMID 16641140
- TFRC (transferrin receptor): ExTRI2; PMID 16754687
- AR (androgen receptor): ExTRI2 (1 up, 2 down); PMID 24466341, 24223396, 18560202
- RAP1A (RAP1A, member of RAS oncogene family): ExTRI2; PMID 20668551
- RCOR1 (REST corepressor 1): ExTRI2; PMID 25074806
- ANGPT2 (angiopoietin 2): ExTRI2 (0 up, 3 down); PMID 31352174
- RCOR2 (REST corepressor 2): ExTRI2; PMID 25074806
- SELE (selectin E): ExTRI2; PMID 31352174
- CCNA2 (cyclin A2): ExTRI2; PMID 14645522, 15805267
- MMP1 (matrix metallopeptidase 1): ExTRI2; PMID 21554891
- APP (amyloid beta precursor protein): ExTRI2 (0 up, 2 down); PMID 19008223
- IL6 (interleukin 6): ExTRI2; PMID 31352174
- PAK1 (p21 (RAC1) activated kinase 1): ExTRI2 (4 up, 1 down); PMID 26324182, 34412070
- SRC (SRC proto-oncogene, non-receptor tyrosine kinase): ExTRI2; PMID 27852896
- VIM (vimentin): ExTRI2 (0 up, 3 down); PMID 24505377
- MME (membrane metalloendopeptidase): ExTRI2; PMID 30249887
- ID2 (inhibitor of DNA binding 2): ExTRI2; PMID 35437308
- MLC1 (modulator of VRAC current 1): ExTRI2; PMID 14672921
- CCL2 (C-C motif chemokine ligand 2): ExTRI2; PMID 31352174
- TWIST2 (twist family bHLH transcription factor 2): ExTRI2 (0 up, 2 down); PMID 33139779
- SLC2A4 (solute carrier family 2 member 4): ExTRI2 (0 up, 2 down); PMID 16754687
- IL18 (interleukin 18): ExTRI2; PMID 36880663
- IL1B (interleukin 1 beta): ExTRI2; PMID 36880663

Targets with no sign in the literature, given a positive sign by the database's default rules (20):
- ADD1 (adducin 1): ExTRI2; PMID 15163540
- CD33 (CD33 molecule): ExTRI2; PMID 22709531
- E2F1 (E2F transcription factor 1): ExTRI2; PMID 9083010
- FRMD5 (FERM domain containing 5): ExTRI2; PMID 22846708
- FUT4 (fucosyltransferase 4): ExTRI2; PMID 22709531
- IL2RB (interleukin 2 receptor subunit beta): ExTRI2; PMID 2005396
- ITGAM (integrin subunit alpha M): ExTRI2; PMID 22709531
- KIT (KIT proto-oncogene, receptor tyrosine kinase): ExTRI2; PMID 22709531
- LOX (lysyl oxidase): ExTRI2; PMID 8979270
- MTA2 (metastasis associated 1 family member 2): ExTRI2; PMID 22833212
- NANOG (Nanog homeobox): ExTRI2; PMID 25074806
- NOLC1 (nucleolar and coiled-body phosphoprotein 1): ExTRI2; PMID 11736647
- PKP3 (plakophilin 3): ExTRI2; PMID 17391671
- PKP4 (plakophilin 4): ExTRI2; PMID 19339549, 19830446
- POU5F1 (POU class 5 homeobox 1): ExTRI2; PMID 25074806
- ROCK1 (Rho associated coiled-coil containing protein kinase 1): ExTRI2; PMID 22031287
- ROR2 (ROR family WNT receptor 2): ExTRI2; PMID 29465811
- SIAH2 (siah E3 ubiquitin protein ligase 2): ExTRI2; PMID 29465811
- SOX2 (SRY-box transcription factor 2): ExTRI2; PMID 25074806
- ZAP70 (zeta chain of T cell receptor associated protein kinase 70): ExTRI2; PMID 7852351
